# light-harvesting complex I chlorophyll a/b binding protein 4
KEGG ortholog K08910
Symbol: LHCA4

[Pathways]
* Photosynthesis - antenna proteins (map00196)
* Metabolic pathways (map01100)

[Functional classification]
* KEGG Orthology (KO) > Brite Hierarchies > Protein families: metabolism > Photosynthesis proteins
* Photosynthesis proteins > Antenna proteins > Light-harvesting chlorophyll-protein complex (LHC) - Plant, Green alga [OT] > LHCI

[Genes in model organisms]
* Arabidopsis thaliana (thale cress): LHCA4
* Oryza sativa japonica (Japanese rice): 4345663

[References]
* Zhang H et al. Isolation, Characterization, and Chromosomal Location of a New cab Gene from Arabidopsis thaliana. Plant Physiol 96:1387-8 (1991) doi:10.1104/pp.96.4.1387
* Wientjes E et al. The role of the individual Lhcas in photosystem I excitation energy trapping. Biophys J 101:745-54 (2011) doi:10.1016/j.bpj.2011.06.045
